ZNF521
Type: protein
Organism: Homo sapiens
Identifier: Q96K83
Protein name: Zinc finger protein 521

Curated causal relations that act on it:
Ub:E2 (complex: E2 conjugating enzyme, Ubiquitin) up-regulates the activity of ZNF521 by ubiquitination.
  Evidence (PMID 34199813; Homo sapiens): The ubiquitination process is mediated sequentially by three classes of enzymes consisting of a Ub-activating enzyme E1, a Ub-conjugating enzyme E2, and a Ub ligase E3. Ub is first activated by E1 in an adenosine 5′-triphosphate (ATP)-dependent manner t